MNXR199310: reaction in the MetaNetX namespace

Reaction: alpha-D-Manp-(1->2)-D-Manp + H2O = 2 D-mannose
Mass and charge balanced.
EC numbers: 3.2.1

The same reaction in each source database:
- MetaCyc RXN-22444: alpha-1,2-D-mannobiose + H2O => 2 D-mannopyranose
